A KEGG reference pathway (all organisms)

Reaction sequence 1:
1) Cholesterol => 7alpha-Hydroxycholesterol. Reaction R01463: Cholesterol + Oxygen + [Reduced NADPH---hemoprotein reductase] <=> 7alpha-Hydroxycholesterol + [Oxidized NADPH---hemoprotein reductase] + H2O [EC 1.14.14.23]. Catalysed by cholesterol 7alpha-monooxygenase (CYP7A1, K00489). Genes: human CYP7A1.
2) 7alpha-Hydroxycholesterol => 7alpha-Hydroxycholest-4-en-3-one. Reaction R04263: 7alpha-Hydroxycholesterol + NAD+ <=> 7alpha-Hydroxycholest-4-en-3-one + NADH + H+ [EC 1.1.1.181]. Catalysed by cholest-5-ene-3beta,7alpha-diol 3beta-dehydrogenase (HSD3B7, K12408). Genes: human HSD3B7.
3) 7alpha-Hydroxycholest-4-en-3-one => 4-Cholesten-7alpha,12alpha-diol-3-one. Reaction R04826: 7alpha-Hydroxycholest-4-en-3-one + [Reduced NADPH---hemoprotein reductase] + Oxygen <=> 4-Cholesten-7alpha,12alpha-diol-3-one + [Oxidized NADPH---hemoprotein reductase] + H2O [EC 1.14.14.139]. Catalysed by sterol 12-alpha-hydroxylase (CYP8B1, K07431). Genes: human CYP8B1.
4) 4-Cholesten-7alpha,12alpha-diol-3-one => 7alpha,12alpha-Dihydroxy-5beta-cholestan-3-one. Reaction R04823: 7alpha,12alpha-Dihydroxy-5beta-cholestan-3-one + NADP+ <=> 4-Cholesten-7alpha,12alpha-diol-3-one + NADPH + H+ [EC 1.3.1.3]. Catalysed by 3-oxo-5-beta-steroid 4-dehydrogenase (AKR1D1, K00251). Genes: human AKR1D1.
5) 7alpha,12alpha-Dihydroxy-5beta-cholestan-3-one => 3alpha,7alpha,12alpha-Trihydroxy-5beta-cholestane. Reaction R04824: 3alpha,7alpha,12alpha-Trihydroxy-5beta-cholestane + NAD+ <=> 7alpha,12alpha-Dihydroxy-5beta-cholestan-3-one + NADH + H+ [EC 1.1.1.50]. Catalysed by 3alpha-hydroxysteroid 3-dehydrogenase / chlordecone reductase (AKR1C4, K00037). Genes: human AKR1C4. Alternatively: Reaction R04825: 3alpha,7alpha,12alpha-Trihydroxy-5beta-cholestane + NADP+ <=> 7alpha,12alpha-Dihydroxy-5beta-cholestan-3-one + NADPH + H+ [EC 1.1.1.50]. Catalysed by 3alpha-hydroxysteroid 3-dehydrogenase / chlordecone reductase (AKR1C4, K00037). Genes: human AKR1C4.
6) 3alpha,7alpha,12alpha-Trihydroxy-5beta-cholestane => 3alpha,7alpha,12alpha,26-Tetrahydroxy-5beta-cholestane. Reaction R04807: 3alpha,7alpha,12alpha-Trihydroxy-5beta-cholestane + Oxygen + 2 H+ + 2 Reduced adrenal ferredoxin <=> 3alpha,7alpha,12alpha,26-Tetrahydroxy-5beta-cholestane + H2O + 2 Oxidized adrenal ferredoxin [EC 1.14.15.15]. Catalysed by cholestanetriol 26-monooxygenase (CYP27A1, K00488). Genes: human CYP27A1.
7) Reaction R08759: 3alpha,7alpha,12alpha,26-Tetrahydroxy-5beta-cholestane <=> 3alpha,7alpha,12alpha-Trihydroxy-5beta-cholestan-26-al [EC 1.14.15.15]. Catalysed by cholestanetriol 26-monooxygenase (CYP27A1, K00488). Genes: human CYP27A1.
8) 3alpha,7alpha,12alpha-Trihydroxy-5beta-cholestan-26-al => 3alpha,7alpha,12alpha-Trihydroxy-5beta-cholestanoate. Reaction R08761: 3alpha,7alpha,12alpha-Trihydroxy-5beta-cholestan-26-al + Oxygen + 2 H+ + 2 Reduced adrenal ferredoxin <=> 3alpha,7alpha,12alpha-Trihydroxy-5beta-cholestanoate + H2O + 2 Oxidized adrenal ferredoxin [EC 1.14.15.15]. Catalysed by cholestanetriol 26-monooxygenase (CYP27A1, K00488). Genes: human CYP27A1.
9) 3alpha,7alpha,12alpha-Trihydroxy-5beta-cholestanoate => (25R)-3alpha,7alpha,12alpha-Trihydroxy-5beta-cholestan-26-oyl-CoA. Reaction R08733: 3alpha,7alpha,12alpha-Trihydroxy-5beta-cholestanoate + ATP + CoA <=> (25R)-3alpha,7alpha,12alpha-Trihydroxy-5beta-cholestan-26-oyl-CoA + AMP + Diphosphate [EC 6.2.1.7]. Catalysed by solute carrier family 27 (fatty acid transporter), member 5 (SLC27A5, FATP5, K08748). Genes: human SLC27A5.
10) Reaction R08734: (25R)-3alpha,7alpha,12alpha-Trihydroxy-5beta-cholestan-26-oyl-CoA <=> (25S)-3alpha,7alpha,12alpha-Trihydroxy-5beta-cholestan-26-oyl-CoA [EC 5.1.99.4]. Catalysed by alpha-methylacyl-CoA racemase (AMACR, mcr, K01796). Genes: human AMACR.
11) (25S)-3alpha,7alpha,12alpha-Trihydroxy-5beta-cholestan-26-oyl-CoA => (24E)-3alpha,7alpha,12alpha-Trihydroxy-5beta-cholest-24-enoyl-CoA. Reaction R08735: (25S)-3alpha,7alpha,12alpha-Trihydroxy-5beta-cholestan-26-oyl-CoA + Acceptor <=> (24E)-3alpha,7alpha,12alpha-Trihydroxy-5beta-cholest-24-enoyl-CoA + Reduced acceptor [EC 1.17.99.3]. Catalysed by 3alpha,7alpha,12alpha-trihydroxy-5beta-cholestanoyl-CoA 24-hydroxylase (ACOX2, K10214). Genes: human ACOX2.
12) (24E)-3alpha,7alpha,12alpha-Trihydroxy-5beta-cholest-24-enoyl-CoA => (24R,25R)-3alpha,7alpha,12alpha,24-Tetrahydroxy-5beta-cholestanoyl-CoA. Reaction R04813: (24R,25R)-3alpha,7alpha,12alpha,24-Tetrahydroxy-5beta-cholestanoyl-CoA <=> (24E)-3alpha,7alpha,12alpha-Trihydroxy-5beta-cholest-24-enoyl-CoA + H2O [EC 4.2.1.107]. Catalysed by (3R)-3-hydroxyacyl-CoA dehydrogenase / 3a,7a,12a-trihydroxy-5b-cholest-24-enoyl-CoA hydratase / enoyl-CoA hydratase 2 (HSD17B4, K12405). Genes: human HSD17B4.
13) (24R,25R)-3alpha,7alpha,12alpha,24-Tetrahydroxy-5beta-cholestanoyl-CoA => 3alpha,7alpha,12alpha-Trihydroxy-5beta-24-oxocholestanoyl-CoA. Reaction R04812: (24R,25R)-3alpha,7alpha,12alpha,24-Tetrahydroxy-5beta-cholestanoyl-CoA + NAD+ <=> 3alpha,7alpha,12alpha-Trihydroxy-5beta-24-oxocholestanoyl-CoA + NADH + H+ [EC 1.1.1.-]. Catalysed by (3R)-3-hydroxyacyl-CoA dehydrogenase / 3a,7a,12a-trihydroxy-5b-cholest-24-enoyl-CoA hydratase / enoyl-CoA hydratase 2 (HSD17B4, K12405). Genes: human HSD17B4.
14) 3alpha,7alpha,12alpha-Trihydroxy-5beta-24-oxocholestanoyl-CoA => Choloyl-CoA. Reaction R03719: Propanoyl-CoA + Choloyl-CoA <=> CoA + 3alpha,7alpha,12alpha-Trihydroxy-5beta-24-oxocholestanoyl-CoA [EC 2.3.1.176]. Catalysed by sterol carrier protein 2 (SCP2, SCPX, K08764). Genes: human SCP2.
15) Choloyl-CoA => Cholic acid. Reaction R07296: Choloyl-CoA + H2O <=> Cholic acid + CoA [EC 3.1.2.27]. Catalysed by bile acid-CoA:amino acid N-acyltransferase (BAAT, K00659); acyl-CoA thioesterase 8 (ACOT8, PTE, K11992). Genes: human BAAT, ACOT8.
16) From the product of step 2: 7alpha-Hydroxycholest-4-en-3-one => 7alpha-Hydroxy-5beta-cholestan-3-one. Reaction R04817: 7alpha-Hydroxy-5beta-cholestan-3-one + NADP+ <=> 7alpha-Hydroxycholest-4-en-3-one + NADPH + H+ [EC 1.3.1.3]. Catalysed by 3-oxo-5-beta-steroid 4-dehydrogenase (AKR1D1, K00251). Genes: human AKR1D1.
17) 7alpha-Hydroxy-5beta-cholestan-3-one => 3alpha,7alpha-Dihydroxy-5beta-cholestane. Reaction R04818: 3alpha,7alpha-Dihydroxy-5beta-cholestane + NAD+ <=> 7alpha-Hydroxy-5beta-cholestan-3-one + NADH + H+ [EC 1.1.1.50]. Catalysed by 3alpha-hydroxysteroid 3-dehydrogenase / chlordecone reductase (AKR1C4, K00037). Genes: human AKR1C4. Alternatively: Reaction R04819: 3alpha,7alpha-Dihydroxy-5beta-cholestane + NADP+ <=> 7alpha-Hydroxy-5beta-cholestan-3-one + NADPH + H+ [EC 1.1.1.50]. Catalysed by 3alpha-hydroxysteroid 3-dehydrogenase / chlordecone reductase (AKR1C4, K00037). Genes: human AKR1C4.
18) 3alpha,7alpha-Dihydroxy-5beta-cholestane => 3alpha,7alpha,26-Trihydroxy-5beta-cholestane. Reaction R04806: 3alpha,7alpha-Dihydroxy-5beta-cholestane + Oxygen + 2 H+ + 2 Reduced adrenal ferredoxin <=> 3alpha,7alpha,26-Trihydroxy-5beta-cholestane + H2O + 2 Oxidized adrenal ferredoxin [EC 1.14.15.15]. Catalysed by cholestanetriol 26-monooxygenase (CYP27A1, K00488). Genes: human CYP27A1.
19) Reaction R08758: 3alpha,7alpha,26-Trihydroxy-5beta-cholestane <=> 3alpha,7alpha-Dihydroxy-5beta-cholestan-26-al [EC 1.14.15.15]. Catalysed by cholestanetriol 26-monooxygenase (CYP27A1, K00488). Genes: human CYP27A1.
20) 3alpha,7alpha-Dihydroxy-5beta-cholestan-26-al => 3alpha,7alpha-Dihydroxy-5beta-cholestanate. Reaction R08760: 3alpha,7alpha-Dihydroxy-5beta-cholestan-26-al + Oxygen + 2 H+ + 2 Reduced adrenal ferredoxin <=> 3alpha,7alpha-Dihydroxy-5beta-cholestanate + H2O + 2 Oxidized adrenal ferredoxin [EC 1.14.15.15]. Catalysed by cholestanetriol 26-monooxygenase (CYP27A1, K00488). Genes: human CYP27A1.
21) 3alpha,7alpha-Dihydroxy-5beta-cholestanate => (25R)-3alpha,7alpha-Dihydroxy-5beta-cholestanoyl-CoA. Reaction R08738: 3alpha,7alpha-Dihydroxy-5beta-cholestanate + ATP + CoA <=> (25R)-3alpha,7alpha-Dihydroxy-5beta-cholestanoyl-CoA + AMP + Diphosphate [EC 6.2.1.7]. Catalysed by solute carrier family 27 (fatty acid transporter), member 5 (SLC27A5, FATP5, K08748). Genes: human SLC27A5.
22) Reaction R08739: (25R)-3alpha,7alpha-Dihydroxy-5beta-cholestanoyl-CoA <=> (25S)-3alpha,7alpha-Dihydroxy-5beta-cholestanoyl-CoA [EC 5.1.99.4]. Catalysed by alpha-methylacyl-CoA racemase (AMACR, mcr, K01796). Genes: human AMACR.
23) (25S)-3alpha,7alpha-Dihydroxy-5beta-cholestanoyl-CoA => (24E)-3alpha,7alpha-Dihydroxy-5beta-cholest-24-enoyl-CoA. Reaction R08740: (25S)-3alpha,7alpha-Dihydroxy-5beta-cholestanoyl-CoA + Acceptor <=> (24E)-3alpha,7alpha-Dihydroxy-5beta-cholest-24-enoyl-CoA + Reduced acceptor [EC 1.17.99.3]. Catalysed by 3alpha,7alpha,12alpha-trihydroxy-5beta-cholestanoyl-CoA 24-hydroxylase (ACOX2, K10214). Genes: human ACOX2.
24) (24E)-3alpha,7alpha-Dihydroxy-5beta-cholest-24-enoyl-CoA => (24R,25R)-3alpha,7alpha,24-Trihydroxy-5beta-cholestanoyl-CoA. Reaction R04809: (24E)-3alpha,7alpha-Dihydroxy-5beta-cholest-24-enoyl-CoA + H2O <=> (24R,25R)-3alpha,7alpha,24-Trihydroxy-5beta-cholestanoyl-CoA [EC 4.2.1.107]. Catalysed by (3R)-3-hydroxyacyl-CoA dehydrogenase / 3a,7a,12a-trihydroxy-5b-cholest-24-enoyl-CoA hydratase / enoyl-CoA hydratase 2 (HSD17B4, K12405). Genes: human HSD17B4.
25) (24R,25R)-3alpha,7alpha,24-Trihydroxy-5beta-cholestanoyl-CoA => 3alpha,7alpha-Dihydroxy-5beta-24-oxocholestanoyl-CoA. Reaction R04810: (24R,25R)-3alpha,7alpha,24-Trihydroxy-5beta-cholestanoyl-CoA + NAD+ <=> 3alpha,7alpha-Dihydroxy-5beta-24-oxocholestanoyl-CoA + NADH + H+ [EC 1.1.1.-]. Catalysed by (3R)-3-hydroxyacyl-CoA dehydrogenase / 3a,7a,12a-trihydroxy-5b-cholest-24-enoyl-CoA hydratase / enoyl-CoA hydratase 2 (HSD17B4, K12405). Genes: human HSD17B4.
26) 3alpha,7alpha-Dihydroxy-5beta-24-oxocholestanoyl-CoA => Chenodeoxycholoyl-CoA. Reaction R04811: Propanoyl-CoA + Chenodeoxycholoyl-CoA <=> CoA + 3alpha,7alpha-Dihydroxy-5beta-24-oxocholestanoyl-CoA [EC 2.3.1.176]. Catalysed by sterol carrier protein 2 (SCP2, SCPX, K08764). Genes: human SCP2.
27) Chenodeoxycholoyl-CoA => Chenodeoxycholate. Reaction R03974: Chenodeoxycholate + CoA <=> Chenodeoxycholoyl-CoA + H2O [EC 3.1.2.27]. Catalysed by bile acid-CoA:amino acid N-acyltransferase (BAAT, K00659); acyl-CoA thioesterase 8 (ACOT8, PTE, K11992). Genes: human BAAT, ACOT8.

Reaction sequence 2:
1) Cholic acid => Choloyl-CoA. Reaction R02794: ATP + Cholic acid + CoA <=> AMP + Diphosphate + Choloyl-CoA [EC 6.2.1.7]. Catalysed by solute carrier family 27 (fatty acid transporter), member 5 (SLC27A5, FATP5, K08748). Genes: human SLC27A5.
2) Choloyl-CoA => Taurocholate. Reaction R03720: Choloyl-CoA + Taurine <=> CoA + Taurocholate [EC 2.3.1.65]. Catalysed by bile acid-CoA:amino acid N-acyltransferase (BAAT, K00659). Genes: human BAAT.
3) From the product of step 1: Choloyl-CoA => Glycocholate. Reaction R03718: Choloyl-CoA + Glycine <=> CoA + Glycocholate [EC 2.3.1.65]. Catalysed by bile acid-CoA:amino acid N-acyltransferase (BAAT, K00659). Genes: human BAAT.

Further reactions:
* Cholesterol => Cerebrosterol. Reaction R07207: Cholesterol + [Reduced NADPH---hemoprotein reductase] + Oxygen <=> Cerebrosterol + [Oxidized NADPH---hemoprotein reductase] + H2O [EC 1.14.14.25]. Catalysed by cholesterol 24-hydroxylase (CYP46A1, K07440). Genes: human CYP46A1.
* Cerebrosterol => (24S)-Cholest-5-ene-3beta,7alpha,24-triol. Reaction R07208: Cerebrosterol + [Reduced NADPH---hemoprotein reductase] + Oxygen <=> (24S)-Cholest-5-ene-3beta,7alpha,24-triol + [Oxidized NADPH---hemoprotein reductase] + H2O [EC 1.14.14.26]. Catalysed by 24-hydroxycholesterol 7alpha-hydroxylase (CYP39A1, K07439). Genes: human CYP39A1.
* (24S)-Cholest-5-ene-3beta,7alpha,24-triol => 7alpha,24-Dihydroxy-4-cholesten-3-one. Reaction R08721: (24S)-Cholest-5-ene-3beta,7alpha,24-triol + NAD+ <=> 7alpha,24-Dihydroxy-4-cholesten-3-one + NADH + H+ [EC 1.1.1.181]. Catalysed by cholest-5-ene-3beta,7alpha-diol 3beta-dehydrogenase (HSD3B7, K12408). Genes: human HSD3B7.
* Cholesterol => 25-Hydroxycholesterol. Reaction R07218: Cholesterol + Reduced acceptor + Oxygen <=> 25-Hydroxycholesterol + Acceptor + H2O [EC 1.14.99.38]. Catalysed by cholesterol 25-hydroxylase (CH25H, K10223). Genes: human CH25H.
* 25-Hydroxycholesterol => Cholest-5-ene-3beta,7alpha,25-triol. Reaction R07209: 25-Hydroxycholesterol + [Reduced NADPH---hemoprotein reductase] + Oxygen <=> Cholest-5-ene-3beta,7alpha,25-triol + [Oxidized NADPH---hemoprotein reductase] + H2O [EC 1.14.14.29]. Catalysed by 25/26-hydroxycholesterol 7alpha-hydroxylase (CYP7B, K07430). Genes: human CYP7B1.
* Cholest-5-ene-3beta,7alpha,25-triol => 7alpha,25-Dihydroxy-4-cholesten-3-one. Reaction R08723: Cholest-5-ene-3beta,7alpha,25-triol + NAD+ <=> 7alpha,25-Dihydroxy-4-cholesten-3-one + NADH + H+ [EC 1.1.1.181]. Catalysed by cholest-5-ene-3beta,7alpha-diol 3beta-dehydrogenase (HSD3B7, K12408). Genes: human HSD3B7.
* Cholesterol => Cholest-5-ene-3beta,26-diol. Reaction R08505: Cholesterol + Oxygen + 2 H+ + 2 Reduced adrenal ferredoxin <=> Cholest-5-ene-3beta,26-diol + H2O + 2 Oxidized adrenal ferredoxin [EC 1.14.15.15]. Catalysed by cholestanetriol 26-monooxygenase (CYP27A1, K00488). Genes: human CYP27A1.
* Cholest-5-ene-3beta,26-diol => 7alpha,27-Dihydroxycholesterol. Reaction R07372: Cholest-5-ene-3beta,26-diol + [Reduced NADPH---hemoprotein reductase] + Oxygen <=> 7alpha,27-Dihydroxycholesterol + [Oxidized NADPH---hemoprotein reductase] + H2O [EC 1.14.14.23, 1.14.14.29, 1.14.13.17, 1.14.13.60, 1.14.13.100]. Catalysed by cholesterol 7alpha-monooxygenase (CYP7A1, K00489); 25/26-hydroxycholesterol 7alpha-hydroxylase (CYP7B, K07430). Genes: human CYP7A1, CYP7B1.
* 7alpha,27-Dihydroxycholesterol => 7alpha,26-Dihydroxy-4-cholesten-3-one. Reaction R08724: 7alpha,27-Dihydroxycholesterol + NAD+ <=> 7alpha,26-Dihydroxy-4-cholesten-3-one + NADH + H+ [EC 1.1.1.181]. Catalysed by cholest-5-ene-3beta,7alpha-diol 3beta-dehydrogenase (HSD3B7, K12408). Genes: human HSD3B7.
* 7alpha,26-Dihydroxy-4-cholesten-3-one => 7alpha-Hydroxy-3-oxo-4-cholestenoate. Reaction R08725: 7alpha,26-Dihydroxy-4-cholesten-3-one + 2 Oxygen + 2 NADPH + 2 H+ <=> 7alpha-Hydroxy-3-oxo-4-cholestenoate + 2 NADP+ + 3 H2O.
* Cholest-5-ene-3beta,26-diol => 3beta-Hydroxy-5-cholestenoate. Reaction R08726: Cholest-5-ene-3beta,26-diol + 2 Oxygen + 2 NADPH + 2 H+ <=> 3beta-Hydroxy-5-cholestenoate + 2 NADP+ + 3 H2O.
* 3beta-Hydroxy-5-cholestenoate => 3beta,7alpha-Dihydroxy-5-cholestenoate. Reaction R08727: 3beta-Hydroxy-5-cholestenoate + Oxygen + NADPH + H+ <=> 3beta,7alpha-Dihydroxy-5-cholestenoate + NADP+ + H2O [EC 1.14.14.29]. Catalysed by 25/26-hydroxycholesterol 7alpha-hydroxylase (CYP7B, K07430). Genes: human CYP7B1.
* 3beta,7alpha-Dihydroxy-5-cholestenoate => 7alpha-Hydroxy-3-oxo-4-cholestenoate. Reaction R08728: 3beta,7alpha-Dihydroxy-5-cholestenoate + NAD+ <=> 7alpha-Hydroxy-3-oxo-4-cholestenoate + NADH + H+ [EC 1.1.1.181]. Catalysed by cholest-5-ene-3beta,7alpha-diol 3beta-dehydrogenase (HSD3B7, K12408). Genes: human HSD3B7.
* Reaction R04808: 3alpha,7alpha,12alpha,26-Tetrahydroxy-5beta-cholestane <=> 5beta-Cyprinolsulfate.
* 3alpha,7alpha-Dihydroxy-5beta-cholestane => 3alpha,7alpha,12alpha-Trihydroxy-5beta-cholestane. Reaction R07204: 3alpha,7alpha-Dihydroxy-5beta-cholestane + [Reduced NADPH---hemoprotein reductase] + Oxygen <=> 3alpha,7alpha,12alpha-Trihydroxy-5beta-cholestane + [Oxidized NADPH---hemoprotein reductase] + H2O [EC 1.14.14.139]. Catalysed by sterol 12-alpha-hydroxylase (CYP8B1, K07431). Genes: human CYP8B1.
* Glycine + Chenodeoxycholoyl-CoA => Glycochenodeoxycholate. Reaction R08744: Chenodeoxycholoyl-CoA + Glycine <=> Glycochenodeoxycholate + CoA [EC 2.3.1.65]. Catalysed by bile acid-CoA:amino acid N-acyltransferase (BAAT, K00659). Genes: human BAAT.
* Glycochenodeoxycholate => Glycine + Chenodeoxycholate. Reaction R03975: Glycochenodeoxycholate + H2O <=> Chenodeoxycholate + Glycine [EC 3.5.1.24]. Catalysed by choloylglycine hydrolase (cbh, bsh, K01442).
* Chenodeoxycholate => Chenodeoxycholoyl-CoA. Reaction R08743: Chenodeoxycholoyl-CoA + AMP + Diphosphate <=> Chenodeoxycholate + CoA + ATP [EC 6.2.1.7]. Catalysed by solute carrier family 27 (fatty acid transporter), member 5 (SLC27A5, FATP5, K08748). Genes: human SLC27A5.
* Taurine + Chenodeoxycholoyl-CoA => Taurochenodeoxycholate. Reaction R08745: Chenodeoxycholoyl-CoA + Taurine <=> Taurochenodeoxycholate + CoA [EC 2.3.1.65]. Catalysed by bile acid-CoA:amino acid N-acyltransferase (BAAT, K00659). Genes: human BAAT.
* Taurochenodeoxycholate => Chenodeoxycholate + Taurine. Reaction R03977: Taurochenodeoxycholate + H2O <=> Chenodeoxycholate + Taurine [EC 3.5.1.24, 3.5.1.74]. Catalysed by choloylglycine hydrolase (cbh, bsh, K01442).
* Taurocholate => Taurine + Cholic acid. Reaction R02797: Taurocholate + H2O <=> Cholic acid + Taurine [EC 3.5.1.24]. Catalysed by choloylglycine hydrolase (cbh, bsh, K01442).
* Glycocholate => Glycine + Cholic acid. Reaction R05835: Glycocholate + H2O <=> Cholic acid + Glycine [EC 3.5.1.24]. Catalysed by choloylglycine hydrolase (cbh, bsh, K01442).

Name of this pathway: Primary bile acid biosynthesis
KEGG reference pathway map00120
Class: Metabolism > Lipid metabolism

Bile acids are steroid carboxylic acids derived from cholesterol in vertebrates. The primary bile acids, cholic acid and chenodeoxycholic acid, are synthesized in the liver and conjugated with taurine or glycine before secretion via bile into the intestine. The conversion from cholesterol to cholic and chenodeoxycholic acids involves four steps: 1) the initiation of synthesis by 7alpha-hydroxylation of sterol precursors, 2) further modifications to the ring structures, 3) side-chain oxidation and shortening (cleavage) by three carbons, and 4) conjugation of the bile acid with taurine or glycine.

Modules:
* Bile acid biosynthesis, cholesterol => cholate/chenodeoxycholate (M00104)
* Conjugated bile acid biosynthesis, cholate => taurocholate/glycocholate (M00106)
* beta-Oxidation, peroxisome, tri/dihydroxycholestanoyl-CoA => choloyl/chenodeoxycholoyl-CoA (M00862)

Network elements (human):
* beta-Oxidation, peroxisome, bile acid (N00779)
* Bile acid biosynthesis (N00805)

Related pathways:
* Steroid biosynthesis (map00100)
* Secondary bile acid biosynthesis (map00121)

References:
* Russell DW. The enzymes, regulation, and genetics of bile acid synthesis. Annu Rev Biochem 72:137-74 (2003) doi:10.1146/annurev.biochem.72.121801.161712
* Norlin M and Wikvall K. Enzymes in the conversion of cholesterol into bile acids. Curr Mol Med 7:199-218 (2007) doi:10.2174/156652407780059168
* Vlahcevic ZR et al. Regulation of bile acid biosynthesis. Gastroenterol Clin North Am 28:1-25, v (1999) doi:10.1016/S0889-8553(05)70041-8
* Pellicoro A and Faber KN. Review article: The function and regulation of proteins involved in bile salt biosynthesis and transport. Aliment Pharmacol Ther 26 Suppl 2:149-60 (2007) doi:10.1111/j.1365-2036.2007.03522.x
* Hofmann AF and Hagey LR. Bile acids: chemistry, pathochemistry, biology, pathobiology, and therapeutics. Cell Mol Life Sci 65:2461-83 (2008) doi:10.1007/s00018-008-7568-6
* Schwarz M et al. The bile acid synthetic gene 3beta-hydroxy-Delta(5)-C(27)-steroid oxidoreductase is mutated in progressive intrahepatic cholestasis. J Clin Invest 106:1175-84 (2000) doi:10.1172/JCI10902
* Ridlon JM et al. Bile salt biotransformations by human intestinal bacteria. J Lipid Res 47:241-59 (2006) doi:10.1194/jlr.R500013-JLR200
* Bortolini O et al. Biotransformations on steroid nucleus of bile acids. Steroids 62:564-77 (1997) PMID:9292932
* PubMed ids linked to this entry: 10198776, 11067870, 12543708, 16299351, 17346171, 18081658, 18488143, 9292932
